Reaction: D-galactose + Monogalactosyldiacylglycerol (1-(9Z)-octadecenoyl,2-(7Z)-hexadecenoyl, 18:1(9Z)/16:1(7Z)) = Digalactosyldiacylglycerol (1-(9Z)-octadecenoyl,2-(7Z)-hexadecenoyl, 18:1(9Z)/16:1(7Z)) + H2O
Not balanced or not checked.

The same reaction in each source database:
- ModelSEED: H2O + Digalactosyldiacylglycerol (1-(9Z)-octadecenoyl,2-(7Z)-hexadecenoyl, 18:1(9Z)/16:1(7Z)) = Galactose + Monogalactosyldiacylglycerol (1-(9Z)-octadecenoyl,2-(7Z)-hexadecenoyl, 18:1(9Z)/16:1(7Z))

Names: digalactosyl-diacylglycerol galactohydrolase (18:1(9Z)/16:1(7Z)); R_DGDGGH1819Z1617Z

Source identifiers: ModelSEED rxn34899
MetaNetX MNXR180753
